Curated chemical-gene interactions, Comparative Toxicogenomics Database
Organism: Cavia porcellus

Effects on cell and tissue processes:
- [VX-agent affects fatty acid metabolic process] which results in decreased abundance of the compound, in Plasma (PMID 32720192)

Compound: Docosahexaenoic Acids (MeSH D004281)
